Network: Anterograde axonal transport
KEGG network element N00978, Homo sapiens
Type: Reference

Definition
(KIF5+KLC) == (TUBA+TUBB)

Steps
Step 1: (KIF5+KLC) ((KIF5A, KIF5B, KIF5C)+(KLC1, KLC2, KLC3, KLC4)) forms a complex with (TUBA+TUBB) ((TUBA1A, TUBA1B, TUBA1C, TUBA3C, TUBA3D, TUBA3E, TUBA4A, TUBA8)+(TUBB, TUBB1, TUBB2A, TUBB2B, TUBB3, TUBB4A, TUBB4B, TUBB6, TUBB8)).

Genes
* KIF5A; kinesin family member 5A (GeneID 3798)
* KIF5B; kinesin family member 5B (GeneID 3799)
* KIF5C; kinesin family member 5C (GeneID 3800)
* KLC1; kinesin light chain 1 (GeneID 3831)
* KLC2; kinesin light chain 2 (GeneID 64837)
* KLC3; kinesin light chain 3 (GeneID 147700)
* KLC4; kinesin light chain 4 (GeneID 89953)
* TUBA1A; tubulin alpha 1a (GeneID 7846)
* TUBA1B; tubulin alpha 1b (GeneID 10376)
* TUBA1C; tubulin alpha 1c (GeneID 84790)
* TUBA3C; tubulin alpha 3c (GeneID 7278)
* TUBA3D; tubulin alpha 3d (GeneID 113457)
* TUBA3E; tubulin alpha 3e (GeneID 112714)
* TUBA4A; tubulin alpha 4a (GeneID 7277)
* TUBA8; tubulin alpha 8 (GeneID 51807)
* TUBB; tubulin beta class I (GeneID 203068)
* TUBB1; tubulin beta 1 class VI (GeneID 81027)
* TUBB2A; tubulin beta 2A class IIa (GeneID 7280)
* TUBB2B; tubulin beta 2B class IIb (GeneID 347733)
* TUBB3; tubulin beta 3 class III (GeneID 10381)
* TUBB4A; tubulin beta 4A class IVa (GeneID 10382)
* TUBB4B; tubulin beta 4B class IVb (GeneID 10383)
* TUBB6; tubulin beta 6 class V (GeneID 84617)
* TUBB8; tubulin beta 8 class VIII (GeneID 347688)

Network maps
* Alzheimer disease (nt06460)
* Huntington disease (nt06461)
* Prion disease (nt06465)
* Pathways of neurodegeneration (nt06466)

References
* Gibbs KL et al. Regulation of Axonal Transport by Protein Kinases. Trends Biochem Sci 40:597-610 (2015) PMID:26410600
* Millecamps S and Julien JP. Axonal transport deficits and neurodegenerative diseases. Nat Rev Neurosci 14:161-76 (2013) PMID:23361386
* Conde C and Caceres A. Microtubule assembly, organization and dynamics in axons and dendrites. Nat Rev Neurosci 10:319-32 (2009) PMID:19377501
